PpGpp biosynthesis in Klebsiella variicola (strain 342) (Klebsiella pneumoniae)

Class: Purine metabolism

Sub-pathway: ppGpp from GTP
Step 2 of 2: Guanosine-5'-triphosphate,3'-diphosphate pyrophosphatase, gene gppA (KPK_5399), UniProt B5XYZ0, EC 3.6.1.40
  guanosine 3'-diphosphate 5'-triphosphate + H2O = guanosine 3',5'-bis(diphosphate) + phosphate + H(+) [RHEA:13073]
  Evidence for the pathway: by sequence model
